Relations of Homo sapiens DUSP3 in Comparative Toxicogenomics Database, through Pathway Commons
Pathway Commons computed the links between genes from records about chemicals. Many just mean that two genes share a chemical or a treatment in the cited papers.

DUSP3 has its expression controlled by NAT10 [PMID 35877022]; NOG [PMID 27188386].
DUSP3 is affected by 1-chloro-2,4-dinitrobenzene; 2-methylcholine [PMID 21179406]; 5-aza-2'-deoxycytidine [PMID 23300844]; Arsenic [PMID 21291286]; CGP 52608 [PMID 28238834]; Copper [PMID 30911355]; Resveratrol [PMID 18089832]; acrylamide [PMID 32763439]; aflatoxin B1 [PMID 27153756]; all-trans-retinoic acid [PMID 33167477]; benzo[a]pyrene [PMID 26238291, 27901495, 33278487]; bisphenol A [PMID 37567409]; chelator [PMID 30911355]; cisplatin [PMID 23300844]; cyclosporin A [PMID 25562108]; deguelin [PMID 33512557]; diazinon [PMID 22964155]; dorsomorphin [PMID 27188386]; ivermectin [PMID 32959892]; menadione [PMID 20044591]; methylmercury chloride [PMID 28001369]; nickel atom [PMID 24768652, 25583101]; paclitaxel [PMID 15000894]; phenylmercury acetate [PMID 26272509, 27188386]; rotenone [PMID 19013527, 33512557].
DUSP3 is affected by selenomethionine [PMID 17222674]; silicon dioxide [PMID 25351596]; sunitinib [PMID 31533062]; temozolomide [PMID 31758290]; urethane [PMID 28818685]; valproic acid [PMID 17963808, 19101580, 23179753, 25979313, 26272509, 28001369 and 1 more].
DUSP3 is in a complex with RORA.